A biosynthetic gene cluster
Organism: Pseudomonas acidophila (NCBI taxon 1912599)
Biosynthetic class: NRPS, Type I
Locus: KX757706.1
Annotation: completeness unknown, quality questionable.

Genes, in cluster order
- sulA (AOZ21308.1): SulA
- sulB (AOZ21309.1): SulB
- sulC (AOZ21310.1): SulC. predicted role: transport
- sulD (AOZ21311.1): SulD. predicted role: resistance
- sulE (AOZ21312.1): SulE. predicted role: transport
- sulF (AOZ21313.1): SulF. predicted role: transport
- sulG (AOZ21314.1): SulG. predicted role: biosynthetic, additional
- sulH (AOZ21315.1): SulH. predicted role: biosynthetic, additional; domains PALP
- sulI (AOZ21316.1): SulI. predicted role: biosynthetic; domain order AMP-binding - PCP
- sulJ (AOZ21317.1): SulJ. predicted role: transport
- sulK (AOZ21318.1): SulK. predicted role: transport
- sulL (AOZ21319.1): SulL. predicted role: biosynthetic, additional; domains Pyr_redox_2
- sulM (AOZ21320.1): SulM. predicted role: biosynthetic; domain order Condensation_LCL - AMP-binding - PCP - Epimerization - TIGR01720 - Condensation_DCL - AMP-binding - PCP
- sulN (AOZ21321.1): SulN
- sulO (AOZ21322.1): SulO. predicted role: biosynthetic, additional; domain order TauD
- sulP (AOZ21323.1): SulP
- sulQ (AOZ21324.1): SulQ

Assembly line
Modules named Unk have no recorded position, so they may be out of order or listed twice.
Module Unk01 on sulI (NRPS type1): adenylation selecting glutamic acid, D-glutamine [Sequence-based prediction; ACVS assay; Structure-based inference]
Module Unk02 on sulM (NRPS type1): adenylation selecting alanine [Sequence-based prediction; ACVS assay; Structure-based inference]
Module Unk03 on sulM (NRPS type1): adenylation selecting 2,3-diaminopropionic acid, D-2,3-diaminopropionic acid [Sequence-based prediction; ACVS assay; Structure-based inference]

References: PMID 28017601, doi:10.1038/289590a0

This cluster makes sulfazecin (MIBiG BGC0001790).

Compounds
- sulfazecin: C12H20N4O9S, 396.0951 Da; SMILES C[C@H](C(=O)N[C@]1(CN(C1=O)S(=O)(=O)O)OC)NC(=O)CC[C@H](C(=O)O)N; bioactivity: antibacterial at 0.39 µg/mL